Pathway figure: miniMAVS, you complete me!
Paper: miniMAVS, you complete me!. Manira Rayamajhi, et al. Cell. ;156(4):629-630. PMC5097455, F1
Text mining of the figure suggests these Homo sapiens genes: MAVS, APP, AAAS, AAA1, MAP6, EHD1

Caption: FL MAVS and miniMAVS are produced by a complex web of interlaced leaky scanning events. Re-initiation after translation of uORF leads to production of the truncated miniMAVS, which inhibits the signal transduction pathway initiated by FL MAVS during viral infection. This inhibition appears to act as a negative feedback loop to limit MAVS signaling.
